Possible Homo sapiens genes, matched automatically to the figure's text: APP, SUCLA2, MAPK1, MAPK3, MAPK11, MAPK12, MAPK13, MAPK14, MAPK8, MAPK9, MAPK10, ARRB1, ARRB2, XK, NLRP1, SFRP4, RORC, HK3

Caption: Schematic representation of (a) overall putative differentially expressed genes (DEGs) and modulated pathways in response to alkalinity stress, b) Detailed description of DEGs related to ABA pathways which were induced due to alkalinity stress. PUB44: Promotes the degradation of AAO3 and thus represses abscisic acid (ABA) biosynthesis; XERICO: Function on ABA homeostasis at post-translational level, probably through ubiquitin/proteasome-dependent substrate-specific degradation; AHK3: Redundant negative regulator of ABA signalling; ABC25G: High affinity ABA transporter that mediates export of ABA, with a preference for ( +)-ABA, through the plasma membrane, especially in vascular tissues (e.g. phloem companion cells), and is involved in the intercellular ABA signalling pathway; PTR19: Mediates cellular ABA uptake; DHN1: Induced by ABA; LST8: Involved in plant growth; RGLG5: Mediates ubiquitination and subsequent proteasomal degradation of the target protein PP2CA, a major inhibitor of ABA signalling; WRKY24: Negative regulator of ABA signalling via specific repression of ABA-induced promoters; NAC2: Transcription factor that activates the expression of senescence and ABA associated genes including NCED1, ABCG40, CYP707A2, SAG113, SGR1 and PAO, by directly binding to their promoters; JA2: Regulates the expression of NCED1, and required for the stomatal closure. Both the images are created with BioRender.com
Paper: Linking genome wide RNA sequencing with physio-biochemical and cytological responses to catalogue key genes and metabolic pathways for alkalinity stress tolerance in lentil (Lens culinaris Medikus). Dharmendra Singh, et al. BMC Plant Biol. 2022;22:99. PMC8897830, F7
Pathway figure: Linking genome wide RNA sequencing with physio-biochemical and cytological responses to catalogue key genes and metabolic pathways for alkalinity stress tolerance in lentil (Lens culinaris Medikus)
